sodium arsenite (part 16 of 17)
Rattus norvegicus, Comparative Toxicogenomics Database, MeSH C017947

- [[sodium arsenite results in increased abundance of Arsenic] which results in increased protein hydroxylation] which results in increased abundance of Hydroxyproline, in Liver (PMID 33026618)
- 3,4-dihydroxyphenylethanol inhibits the reaction [sodium arsenite results in increased protein oxidation], in Brain (PMID 29497947)
- chrysin inhibits the reaction [sodium arsenite results in increased protein oxidation], in Liver (PMID 29308674)
- chrysin inhibits the reaction [sodium arsenite results in increased protein oxidation], in Blood (PMID 29308674)
- chrysin inhibits the reaction [sodium arsenite results in increased protein oxidation], in Brain (PMID 29308674)
- eleostearic acid inhibits the reaction [sodium arsenite results in increased protein oxidation], in Kidney (PMID 23422533)
- Ellagic Acid inhibits the reaction [sodium arsenite results in increased protein oxidation], in Brain (PMID 29455002)
- ferulic acid inhibits the reaction [[sodium arsenite results in increased abundance of Arsenic] which results in increased protein oxidation], in Heart (PMID 31584213)
- punicic acid inhibits the reaction [sodium arsenite results in increased protein oxidation], in Kidney (PMID 23422533)
- sodium arsenite promotes the reaction [Galactose results in increased protein oxidation], in Testis (PMID 35259467)
- [sodium arsenite results in increased abundance of Arsenic] which results in increased protein oxidation, in Testis (PMID 36757007)
- [sodium arsenite results in increased abundance of Arsenic] which results in increased protein oxidation, in Heart (PMID 31584213)
- [sodium arsenite results in increased abundance of Arsenic] which results in increased protein oxidation, in Epididymis (PMID 36757007)
- sodium arsenite results in increased protein oxidation, in Liver (PMID 24620584, 26085057, 26767369)
- sodium arsenite results in increased protein oxidation, in Pancreas (PMID 24620584)
- sodium arsenite results in increased protein oxidation, in Corpus Striatum (PMID 25179238)
- sodium arsenite results in increased protein oxidation, in Kidney (PMID 23422533)
- sodium arsenite results in increased protein oxidation, in Frontal Lobe (PMID 24517892)
- sodium arsenite results in increased protein oxidation, in Hippocampus (PMID 24517892)
- sodium arsenite results in increased protein oxidation, in Brain, Mitochondria (PMID 25764338)
- sodium arsenite results in increased protein oxidation, in Testis (PMID 29214690, 35259467)
- sodium arsenite results in increased protein oxidation, in Epididymis (PMID 29214690)
- sodium arsenite results in increased protein oxidation, in Brain (PMID 29308674, 29455002, 29497947)
- sodium arsenite results in increased protein oxidation, in Blood (PMID 29308674)
- [Sodium Selenite co-treated with Plant Extracts] inhibits the reaction [sodium arsenite results in increased protein oxidation], in Liver (PMID 26085057)
- Thioctic Acid inhibits the reaction [sodium arsenite results in increased protein oxidation], in Testis (PMID 29214690)
- Thioctic Acid inhibits the reaction [sodium arsenite results in increased protein oxidation], in Epididymis (PMID 29214690)
- Lithium Carbonate promotes the reaction [sodium arsenite results in decreased P-type sodium:potassium-exchanging transporter activity], in Erythrocytes (PMID 28988373)
- sodium arsenite promotes the reaction [Lithium Carbonate results in decreased P-type sodium:potassium-exchanging transporter activity], in Erythrocytes (PMID 28988373)
- sodium arsenite results in decreased P-type sodium:potassium-exchanging transporter activity, in Erythrocytes (PMID 28988373)
- N-(1,2,3,5,6,7-hexahydro-S-indacen-4-ylcarbamoyl)-4-(2-hydroxy-2-propanyl)-2-furansulfonamide inhibits the reaction [sodium arsenite results in increased pyroptosis], in Liver (PMID 38564859)
- [sodium arsenite results in increased expression of and results in increased cleavage of GSDMD protein] which results in increased pyroptosis, in Liver (PMID 34920032)
- sodium arsenite results in increased pyroptosis, in Liver (PMID 34920032, 38564859)
- sodium arsenite affects pyruvate kinase activity, in Liver (PMID 35227329)
- candesartan cilexetil inhibits the reaction [sodium arsenite results in decreased Ras protein signal transduction], in Aorta, Thoracic (PMID 27889505)
- sodium arsenite results in decreased Ras protein signal transduction, in Aorta, Thoracic (PMID 27889505)
- monoisoamyl-2,3-dimercaptosuccinate inhibits the reaction [[sodium arsenite affects reactive nitrogen species metabolic process] which results in increased abundance of Nitrites], in Urinary Bladder (PMID 32474354)
- sodium arsenite affects reactive nitrogen species metabolic process, in Urinary Bladder (PMID 32474354)
- sodium arsenite affects reactive nitrogen species metabolic process, in Serum (PMID 32474354)
- [sodium arsenite affects reactive nitrogen species metabolic process] which results in increased abundance of Nitrites, in Urinary Bladder (PMID 32474354)
- [sodium arsenite affects reactive nitrogen species metabolic process] which results in increased abundance of Nitrites, in Serum (PMID 32474354)
- sodium arsenite results in increased reactive nitrogen species metabolic process, in Kidney (PMID 19672740)
- Taurine inhibits the reaction [sodium arsenite results in increased reactive nitrogen species metabolic process], in Kidney (PMID 19672740)
- Acetylcarnitine inhibits the reaction [sodium arsenite results in increased reactive oxygen species biosynthetic process], in Liver, Mitochondria (PMID 29278859)
- coenzyme Q10 inhibits the reaction [sodium arsenite results in increased reactive oxygen species biosynthetic process], in Blood (PMID 27174133)
- Curcumin inhibits the reaction [sodium arsenite results in increased reactive oxygen species biosynthetic process], in Corpus Striatum (PMID 27966075)
- naringin inhibits the reaction [sodium arsenite results in increased reactive oxygen species biosynthetic process], in Blood (PMID 27174133)
- [sodium arsenite co-treated with Dichlorvos] results in increased reactive oxygen species biosynthetic process, in Erythrocytes (PMID 25895260)
- sodium arsenite results in increased reactive oxygen species biosynthetic process, in Erythrocytes (PMID 25895260)
- sodium arsenite results in increased reactive oxygen species biosynthetic process, in Blood (PMID 27174133)
- sodium arsenite results in increased reactive oxygen species biosynthetic process, in Liver, Mitochondria (PMID 29278859)
- sodium arsenite results in increased reactive oxygen species biosynthetic process, in Corpus Striatum (PMID 27966075)
- sodium arsenite results in increased reactive oxygen species biosynthetic process, in Ovary (PMID 30151564)
- sodium arsenite results in increased reactive oxygen species biosynthetic process, in Pancreas, Cell Line (PMID 30551535)
- Taurine inhibits the reaction [sodium arsenite results in increased reactive oxygen species biosynthetic process], in Pancreas, Cell Line (PMID 30551535)
- [Ascorbic Acid co-treated with alpha-Tocopherol] inhibits the reaction [[sodium arsenite results in increased reactive oxygen species metabolic process] which results in increased abundance of Reactive Oxygen Species], in Blood, Lymphocytes (PMID 37704839)
- Atorvastatin inhibits the reaction [sodium arsenite results in increased reactive oxygen species metabolic process], in Aorta (PMID 25218292)
- Curcumin inhibits the reaction [sodium arsenite results in increased reactive oxygen species metabolic process], in Brain, Frontal Lobe (PMID 24952339)
- Curcumin inhibits the reaction [sodium arsenite results in increased reactive oxygen species metabolic process], in Brain, Hippocampus (PMID 24952339)
- ferulic acid inhibits the reaction [[[sodium arsenite results in increased abundance of Arsenic] which affects reactive oxygen species metabolic process] which results in increased abundance of Reactive Oxygen Species], in Heart (PMID 31584213)
- Folic Acid inhibits the reaction [[sodium arsenite affects reactive oxygen species metabolic process] which results in increased abundance of Reactive Oxygen Species], in Myoblasts, Cardiac, Cell Line (PMID 33360347)
- Minocycline inhibits the reaction [[sodium arsenite affects reactive oxygen species metabolic process] which results in increased abundance of Reactive Oxygen Species], in PC12 Cells (PMID 35939230)
- monoisoamyl-2,3-dimercaptosuccinate inhibits the reaction [[sodium arsenite affects reactive oxygen species metabolic process] which results in increased abundance of Reactive Oxygen Species], in Serum (PMID 32474354)
- monoisoamyl-2,3-dimercaptosuccinate inhibits the reaction [[sodium arsenite affects reactive oxygen species metabolic process] which results in increased abundance of Reactive Oxygen Species], in Urinary Bladder (PMID 32474354)
- monoisoamyl-2,3-dimercaptosuccinate inhibits the reaction [[sodium arsenite affects reactive oxygen species metabolic process] which results in increased abundance of Reactive Oxygen Species], in Urinary Bladder, Cell Line, Tumor, Intracellular Space (PMID 32474354)
- sodium arsenite affects reactive oxygen species metabolic process, in Islets of Langerhans, Cells, Cultured (PMID 32531573)
- sodium arsenite affects reactive oxygen species metabolic process, in Myoblasts, Cardiac, Cell Line (PMID 33360347)
- sodium arsenite affects reactive oxygen species metabolic process, in Serum (PMID 32474354)
- sodium arsenite affects reactive oxygen species metabolic process, in Urinary Bladder (PMID 32474354)
- sodium arsenite affects reactive oxygen species metabolic process, in Urinary Bladder, Cell Line, Tumor, Intracellular Space (PMID 32474354)
- sodium arsenite affects reactive oxygen species metabolic process, in Testis (PMID 35259467)
- sodium arsenite affects reactive oxygen species metabolic process, in PC12 Cells (PMID 35939230)
- [sodium arsenite affects reactive oxygen species metabolic process] which results in increased abundance of Reactive Oxygen Species, in Islets of Langerhans, Cells, Cultured (PMID 32531573)
- [sodium arsenite affects reactive oxygen species metabolic process] which results in increased abundance of Reactive Oxygen Species, in Myoblasts, Cardiac, Cell Line (PMID 33360347)
- [sodium arsenite affects reactive oxygen species metabolic process] which results in increased abundance of Reactive Oxygen Species, in Serum (PMID 32474354)
- [sodium arsenite affects reactive oxygen species metabolic process] which results in increased abundance of Reactive Oxygen Species, in Urinary Bladder (PMID 32474354)
- [sodium arsenite affects reactive oxygen species metabolic process] which results in increased abundance of Reactive Oxygen Species, in Urinary Bladder, Cell Line, Tumor, Intracellular Space (PMID 32474354)
- [sodium arsenite affects reactive oxygen species metabolic process] which results in increased abundance of Reactive Oxygen Species, in Testis (PMID 35259467)
- [sodium arsenite affects reactive oxygen species metabolic process] which results in increased abundance of Reactive Oxygen Species, in PC12 Cells (PMID 35939230)
- sodium arsenite promotes the reaction [[Galactose affects reactive oxygen species metabolic process] which results in increased abundance of Reactive Oxygen Species], in Testis (PMID 35259467)
- [sodium arsenite results in increased abundance of Arsenic] which affects reactive oxygen species metabolic process, in Heart (PMID 31584213)
- [[sodium arsenite results in increased abundance of Arsenic] which affects reactive oxygen species metabolic process] which results in increased abundance of Reactive Oxygen Species, in Heart (PMID 31584213)
- sodium arsenite results in increased reactive oxygen species metabolic process, in Aorta (PMID 25218292)
- sodium arsenite results in increased reactive oxygen species metabolic process, in Brain, Frontal Lobe (PMID 24952339)
- sodium arsenite results in increased reactive oxygen species metabolic process, in Brain, Hippocampus (PMID 24952339)
- sodium arsenite results in increased reactive oxygen species metabolic process, in Plasma (PMID 25869292)
- sodium arsenite results in increased reactive oxygen species metabolic process, in Blood, Lymphocytes (PMID 37704839)
- [sodium arsenite results in increased reactive oxygen species metabolic process] which results in increased abundance of Reactive Oxygen Species, in Blood, Lymphocytes (PMID 37704839)
- tetrahydrocurcumin inhibits the reaction [sodium arsenite results in increased reactive oxygen species metabolic process], in Plasma (PMID 25869292)
- Atorvastatin inhibits the reaction [sodium arsenite affects regulation of blood pressure], in Heart (PMID 25218292)
- Melatonin inhibits the reaction [[sodium arsenite results in increased abundance of Arsenic] which affects regulation of blood pressure], in Tail (PMID 35598369)
- sodium arsenite affects regulation of blood pressure, in Heart (PMID 25218292)
- [sodium arsenite co-treated with Dietary Fats] affects regulation of blood pressure, in Blood Vessels (PMID 38042275)
- [sodium arsenite results in increased abundance of Arsenic] which affects regulation of blood pressure, in Tail (PMID 35598369)
- [sodium arsenite results in increased expression of HSPA8 protein] which affects regulation of cytokine production involved in inflammatory response (PMID 10216529)
- [sodium arsenite co-treated with Dietary Fats] affects regulation of lipid metabolic process, in Blood, Serum (PMID 38042275)
- sodium arsenite affects regulation of MAPK cascade, in Lung, Microvessels, Endothelial Cells, Cell Line (PMID 11278616)
- sodium arsenite results in increased regulation of MAPK cascade, in Kidney (PMID 19672740)
- sodium arsenite results in increased regulation of MAPK cascade, in Liver, Hepatocytes (PMID 16797887)
- sodium arsenite affects regulation of membrane lipid distribution, in Brain (PMID 25764338)
- Acetylcarnitine inhibits the reaction [sodium arsenite affects regulation of mitochondrial membrane potential], in Liver (PMID 29278859)
- Curcumin inhibits the reaction [sodium arsenite affects regulation of mitochondrial membrane potential], in Brain, Frontal Lobe (PMID 24952339)
- Curcumin inhibits the reaction [sodium arsenite affects regulation of mitochondrial membrane potential], in Brain, Hippocampus (PMID 24952339)
- Curcumin inhibits the reaction [sodium arsenite affects regulation of mitochondrial membrane potential], in Corpus Striatum (PMID 27966075)
- sodium arsenite affects regulation of mitochondrial membrane potential, in Brain, Frontal Lobe (PMID 24952339)
- sodium arsenite affects regulation of mitochondrial membrane potential, in Brain, Hippocampus (PMID 24952339)
- sodium arsenite affects regulation of mitochondrial membrane potential, in Liver (PMID 29278859)
- sodium arsenite affects regulation of mitochondrial membrane potential, in Corpus Striatum (PMID 27966075)
- sodium arsenite affects regulation of mitochondrial membrane potential, in Pancreas, Cell Line (PMID 30551535)
- sodium arsenite affects regulation of mitochondrial membrane potential, in Testis, Mitochondria (PMID 35259467)
- sodium arsenite promotes the reaction [Galactose affects regulation of mitochondrial membrane potential], in Testis, Mitochondria (PMID 35259467)
- Taurine inhibits the reaction [sodium arsenite affects regulation of mitochondrial membrane potential], in Pancreas, Cell Line (PMID 30551535)
- [Acetylcysteine co-treated with Atorvastatin] inhibits the reaction [sodium arsenite results in decreased regulation of plasma membrane sterol distribution], in Erythrocytes (PMID 20946910)
- [Acetylcysteine co-treated with Atorvastatin] inhibits the reaction [[sodium arsenite results in decreased regulation of plasma membrane sterol distribution] which results in increased abundance of Cholesterol], in Erythrocytes (PMID 20946910)
- Atorvastatin inhibits the reaction [sodium arsenite results in decreased regulation of plasma membrane sterol distribution], in Erythrocytes (PMID 20946910)
- Atorvastatin inhibits the reaction [[sodium arsenite results in decreased regulation of plasma membrane sterol distribution] which results in increased abundance of Cholesterol], in Erythrocytes (PMID 20946910)
- sodium arsenite results in decreased regulation of plasma membrane sterol distribution, in Erythrocytes (PMID 20946910)
- [sodium arsenite results in decreased regulation of plasma membrane sterol distribution] which results in increased abundance of Cholesterol, in Erythrocytes (PMID 20946910)
- Quercetin inhibits the reaction [sodium arsenite affects regulation of testosterone biosynthetic process], in Testis (PMID 25539033)
- Quercetin inhibits the reaction [[sodium arsenite affects regulation of testosterone biosynthetic process] which results in decreased abundance of Testosterone], in Testis (PMID 25539033)
- Quercetin inhibits the reaction [[sodium arsenite affects regulation of testosterone biosynthetic process] which results in decreased abundance of Testosterone], in Plasma (PMID 25539033)
- sodium arsenite affects regulation of testosterone biosynthetic process, in Testis (PMID 25539033)
- [sodium arsenite affects regulation of testosterone biosynthetic process] which results in decreased abundance of Testosterone, in Testis (PMID 25539033)
- [sodium arsenite affects regulation of testosterone biosynthetic process] which results in decreased abundance of Testosterone, in Plasma (PMID 25539033)
- Ginkgo biloba extract inhibits the reaction [sodium arsenite affects regulation of T-helper 17 type immune response], in Blood Cells (PMID 34251737)
- sodium arsenite affects regulation of T-helper 17 type immune response, in Blood Cells (PMID 34251737)
- sodium arsenite affects regulation of thyroid hormone generation, in Thyroid Gland (PMID 39771102)
- Atorvastatin inhibits the reaction [sodium arsenite affects the reaction [Acetylcholine results in increased relaxation of vascular associated smooth muscle]], in Aorta, Thoracic (PMID 25058445)
- sodium arsenite affects the reaction [Acetylcholine results in increased relaxation of vascular associated smooth muscle], in Aorta, Thoracic (PMID 25058445)
- 3,4-dihydroxyphenylethanol inhibits the reaction [sodium arsenite results in increased release of cytochrome c from mitochondria], in Brain (PMID 29497947)
- Acetylcarnitine inhibits the reaction [sodium arsenite results in increased release of cytochrome c from mitochondria], in Liver (PMID 29278859)
- sodium arsenite results in increased release of cytochrome c from mitochondria, in Liver, Mitochondria (PMID 26767369, 39808878)
- sodium arsenite results in increased release of cytochrome c from mitochondria, in Brain (PMID 27425645, 29497947)
- sodium arsenite results in increased release of cytochrome c from mitochondria, in Liver (PMID 29278859)
- sodium arsenite affects reproductive process (PMID 31429093)
- sodium arsenite affects response to arsenic-containing substance, in Liver (PMID 10996542)
- sodium arsenite affects response to arsenic-containing substance, in Kidney (PMID 10996542)
- sodium arsenite affects response to endoplasmic reticulum stress, in Substantia Nigra (PMID 17681577)
- sodium arsenite affects response to heat, in Pulmonary Artery, Myocytes, Smooth Muscle, Cells, Cultured (PMID 8572246)
- sodium arsenite affects response to heat, in Hepatocytes, Cells, Cultured (PMID 8903404)
- sodium arsenite results in decreased response to insulin (PMID 16111841)
- sodium arsenite inhibits the reaction [Acetaminophen results in decreased response to lipopolysaccharide] (PMID 24448467)
- Acetylcysteine inhibits the reaction [sodium arsenite results in increased response to oxidative stress], in Liver (PMID 16959597)
- Acetylcysteine promotes the reaction [Zinc Sulfate promotes the reaction [sodium arsenite results in increased response to oxidative stress]], in Liver (PMID 16959597)
- Antioxidants inhibits the reaction [sodium arsenite affects response to oxidative stress], in Mesencephalon, Cell Line (PMID 15849723)
- Ascorbic Acid inhibits the reaction [sodium arsenite affects response to oxidative stress], in Hepatocytes, Cell Line (PMID 20028703)
- Buthionine Sulfoximine promotes the reaction [sodium arsenite affects response to oxidative stress], in Substantia Nigra (PMID 20633106)
- Dietary Carbohydrates inhibits the reaction [sodium arsenite affects response to oxidative stress], in Heart (PMID 24368942)
- Dietary Carbohydrates inhibits the reaction [sodium arsenite affects response to oxidative stress], in Lung (PMID 24368942)
- Dietary Carbohydrates inhibits the reaction [sodium arsenite affects response to oxidative stress], in Kidney (PMID 24368942)
- eleostearic acid inhibits the reaction [sodium arsenite affects response to oxidative stress], in Leukocytes (PMID 20851731)
- Estradiol inhibits the reaction [sodium arsenite affects response to oxidative stress], in Brain (PMID 20633106)
- ferrous citrate promotes the reaction [sodium arsenite affects response to oxidative stress], in Substantia Nigra (PMID 20633106)
- Melatonin inhibits the reaction [sodium arsenite affects response to oxidative stress], in Brain (PMID 20633106)
- Melatonin inhibits the reaction [sodium arsenite affects response to oxidative stress], in Liver (PMID 16931443)
- Melatonin inhibits the reaction [sodium arsenite affects response to oxidative stress], in Kidney (PMID 16931443)
- monoisoamyl-2,3-dimercaptosuccinate inhibits the reaction [sodium arsenite affects response to oxidative stress], in Cerebellum (PMID 23644418)
- monoisoamyl-2,3-dimercaptosuccinate inhibits the reaction [sodium arsenite affects response to oxidative stress], in Cerebral Cortex (PMID 23644418)
- monoisoamyl-2,3-dimercaptosuccinate inhibits the reaction [sodium arsenite affects response to oxidative stress], in Hippocampus (PMID 23644418)
- Nitric Oxide affects the reaction [Rosiglitazone inhibits the reaction [sodium arsenite results in increased response to oxidative stress]], in Endothelial Cells (PMID 20422371)
- punicic acid inhibits the reaction [sodium arsenite affects response to oxidative stress], in Leukocytes (PMID 20851731)
- Rosiglitazone inhibits the reaction [sodium arsenite results in increased response to oxidative stress], in Endothelial Cells (PMID 20422371)
- Silybin inhibits the reaction [sodium arsenite affects response to oxidative stress] (PMID 24062023)
- sodium arsenite affects response to oxidative stress (PMID 24062023)
- sodium arsenite affects response to oxidative stress, in Liver (PMID 16931443, 24095718)
- sodium arsenite affects response to oxidative stress, in Cerebellum (PMID 23644418)
- sodium arsenite affects response to oxidative stress, in Hippocampus (PMID 23644418)
- sodium arsenite affects response to oxidative stress, in Cerebral Cortex (PMID 23644418)
- sodium arsenite affects response to oxidative stress, in Heart (PMID 24368942)
- sodium arsenite affects response to oxidative stress, in Mesencephalon, Cell Line (PMID 15849723)
- sodium arsenite affects response to oxidative stress, in Leukocytes (PMID 20851731)
- sodium arsenite affects response to oxidative stress, in Hepatocytes, Cell Line (PMID 20028703)
- sodium arsenite affects response to oxidative stress, in Lung (PMID 24368942)
- sodium arsenite affects response to oxidative stress, in Kidney (PMID 16931443, 24368942)
- sodium arsenite affects response to oxidative stress, in Brain (PMID 20633106)
- sodium arsenite affects response to oxidative stress, in Substantia Nigra (PMID 20633106)
- sodium arsenite affects response to oxidative stress, in Pancreas (PMID 16111841)
- sodium arsenite promotes the reaction [ferrous citrate affects response to oxidative stress], in Substantia Nigra (PMID 20633106)
- sodium arsenite results in increased response to oxidative stress, in Endothelial Cells (PMID 20422371)
- sodium arsenite results in increased response to oxidative stress, in Liver (PMID 16959597, 24620584)
- sodium arsenite results in increased response to oxidative stress, in Substantia Nigra (PMID 17681577)
- sodium arsenite results in increased response to oxidative stress, in Pancreas (PMID 24620584)
- sodium arsenite results in increased response to oxidative stress, in Kidney (PMID 19672740)
- Taurine inhibits the reaction [sodium arsenite results in increased response to oxidative stress], in Kidney (PMID 19672740)
- Zinc Sulfate inhibits the reaction [sodium arsenite results in increased response to oxidative stress], in Liver (PMID 16959597)
- Zinc Sulfate promotes the reaction [Acetylcysteine promotes the reaction [sodium arsenite results in increased response to oxidative stress]], in Liver (PMID 16959597)
- sodium arsenite results in decreased response to paracetamol (PMID 24448467)
- Curcumin inhibits the reaction [sodium arsenite affects response to sodium arsenite], in Liver (PMID 18809455)
- Curcumin inhibits the reaction [sodium arsenite affects response to sodium arsenite], in Plasma (PMID 18809455)
- sodium arsenite affects response to sodium arsenite, in Liver (PMID 18809455)
- sodium arsenite affects response to sodium arsenite, in Plasma (PMID 18809455)
- sodium arsenite results in decreased righting reflex (PMID 28099871, 30051311)
- [[sodium arsenite results in increased abundance of Arsenic] co-treated with [Sodium Fluoride results in increased abundance of Fluorides]] affects righting reflex (PMID 33609566)
- Aurintricarboxylic Acid inhibits the reaction [[Polyribonucleotides results in increased RISC complex assembly] inhibits the reaction [sodium arsenite results in increased stress granule assembly]], in Kidney Tubules, Proximal, Epithelial Cells, Cell Line (PMID 30404558)
- Aurintricarboxylic Acid inhibits the reaction [[Polyribonucleotides results in increased RISC complex assembly] inhibits the reaction [[sodium arsenite results in increased stress granule assembly] which affects the localization of EIF3B protein]], in Kidney Tubules, Proximal, Epithelial Cells, Cell Line (PMID 30404558)
- Aurintricarboxylic Acid inhibits the reaction [[Polyribonucleotides results in increased RISC complex assembly] inhibits the reaction [[sodium arsenite results in increased stress granule assembly] which affects the localization of ELAVL1 protein]], in Kidney Tubules, Proximal, Epithelial Cells, Cell Line (PMID 30404558)
- sodium arsenite results in increased RNA methylation, in Liver (PMID 37730054)
- [sodium arsenite results in increased RNA methylation] which results in increased abundance of N-methyladenosine, in Liver (PMID 37730054)
- sodium arsenite results in decreased S-adenosylmethionine biosynthetic process, in Liver (PMID 39746780)
- sodium arsenite affects S-adenosylmethionine metabolic process, in Liver (PMID 35227329)
- [sodium arsenite affects S-adenosylmethionine metabolic process] which results in increased abundance of S-Adenosylmethionine, in Liver (PMID 35227329)
- sodium arsenite results in decreased seminiferous tubule development, in Testis (PMID 37757915)
- [sodium arsenite results in increased abundance of Arsenic] which affects seminiferous tubule development, in Seminiferous Tubules (PMID 33127376, 33171135)
- [[sodium arsenite results in increased abundance of Arsenic] which affects seminiferous tubule development] which affects spermatogenesis, in Seminiferous Tubules, Spermatozoa (PMID 33127376)
- sodium arsenite inhibits the reaction [Ketoprofen inhibits the reaction [Formaldehyde results in increased sensory perception of pain]] (PMID 22236721)
- sodium arsenite affects sodium ion homeostasis, in Liver (PMID 28879625)
- [sodium arsenite results in increased abundance of Arsenic] which affects spermatid development, in Epididymis, Spermatids (PMID 38798119)
- [[sodium arsenite results in increased abundance of Arsenic] which affects spermatid development] which affects sperm flagellum, in Epididymis, Spermatids (PMID 38798119)
- [[sodium arsenite results in increased abundance of Arsenic] which affects spermatid development] which affects sperm head, in Epididymis, Spermatids (PMID 38798119)
- lead acetate promotes the reaction [sodium arsenite results in decreased spermatogenesis], in Testis (PMID 30510688)
- sodium arsenite affects spermatogenesis, in Testis, Spermatids (PMID 33766721)
- sodium arsenite affects spermatogenesis, in Testis (PMID 37757915)
- sodium arsenite promotes the reaction [Galactose results in decreased spermatogenesis], in Epididymis (PMID 35259467)
- sodium arsenite promotes the reaction [lead acetate results in decreased spermatogenesis], in Testis (PMID 30510688)
- sodium arsenite results in decreased spermatogenesis, in Testis (PMID 30291770, 30510688)
- sodium arsenite results in decreased spermatogenesis, in Epididymis (PMID 35259467)
- [sodium arsenite results in increased abundance of Arsenic] which affects spermatogenesis, in Seminiferous Tubules, Spermatozoa (PMID 36757007)
- [sodium arsenite results in increased abundance of Arsenic] which affects spermatogenesis, in Epididymis, Spermatozoa (PMID 36757007)
- [sodium arsenite results in increased abundance of Arsenic] which affects spermatogenesis, in Testis, Spermatids (PMID 36757007)
- [sodium arsenite results in increased abundance of Arsenic] which results in decreased spermatogenesis, in Epididymis, Spermatozoa (PMID 38798119)
- lead acetate promotes the reaction [sodium arsenite results in decreased sperm motility], in Testis (PMID 30510688)
- sodium arsenite promotes the reaction [Galactose results in decreased sperm motility], in Epididymis (PMID 35259467)
